sotorasib (part 1 of 4)
Homo sapiens, Comparative Toxicogenomics Database, MeSH C000706028

Sotorasib results in decreased phosphorylation of protein:
- MAPK1, MAPK3, RPS6 (PMID 31666701)

Sotorasib results in increased cleavage of protein:
- CASP3 (PMID 31666701)

Sotorasib results in increased phosphorylation of protein:
- EGFR (PMID 31666701)

Sotorasib binds to protein mutant form:
- KRAS (PMID 31666701)

Interactions in context:
- [sotorasib co-treated with trametinib co-treated with NVP-BKM120] results in decreased expression of AADACP1 mRNA (PMID 36139627)
- [sotorasib co-treated with trametinib co-treated with NVP-BKM120] results in increased expression of AADAT mRNA (PMID 36139627)
- [sotorasib co-treated with trametinib co-treated with NVP-BKM120] results in increased expression of AATBC mRNA (PMID 36139627)
- [sotorasib co-treated with trametinib co-treated with NVP-BKM120] results in increased expression of ABHD11 mRNA (PMID 36139627)
- [sotorasib co-treated with trametinib co-treated with NVP-BKM120] results in decreased expression of ACHE mRNA (PMID 36139627)
- [sotorasib co-treated with trametinib co-treated with NVP-BKM120] results in decreased expression of ACP7 mRNA (PMID 36139627)
- [sotorasib co-treated with trametinib co-treated with NVP-BKM120] results in increased expression of ACSL5 mRNA (PMID 36139627)
- [sotorasib co-treated with trametinib co-treated with NVP-BKM120] results in decreased expression of ACSM3 mRNA (PMID 36139627)
- [sotorasib co-treated with trametinib co-treated with NVP-BKM120] results in increased expression of ACTA2 mRNA (PMID 36139627)
- [sotorasib co-treated with trametinib co-treated with NVP-BKM120] results in decreased expression of ACTBL2 mRNA (PMID 36139627)
- [sotorasib co-treated with trametinib co-treated with NVP-BKM120] results in increased expression of ACY3 mRNA (PMID 36139627)
- [sotorasib co-treated with trametinib co-treated with NVP-BKM120] results in decreased expression of ADAMTS1 mRNA (PMID 36139627)
- [sotorasib co-treated with trametinib co-treated with NVP-BKM120] results in decreased expression of ADAMTS16 mRNA (PMID 36139627)
- [sotorasib co-treated with trametinib co-treated with NVP-BKM120] results in decreased expression of ADAMTS4 mRNA (PMID 36139627)
- [sotorasib co-treated with trametinib co-treated with NVP-BKM120] results in increased expression of ADAMTS6 mRNA (PMID 36139627)
- [sotorasib co-treated with trametinib co-treated with NVP-BKM120] results in decreased expression of ADGRG1 mRNA (PMID 36139627)
- [sotorasib co-treated with trametinib co-treated with NVP-BKM120] results in increased expression of ADGRL3 mRNA (PMID 36139627)
- [sotorasib co-treated with trametinib co-treated with NVP-BKM120] results in increased expression of ADNP-AS1 mRNA (PMID 36139627)
- [sotorasib co-treated with trametinib co-treated with NVP-BKM120] results in decreased expression of ADRB2 mRNA (PMID 36139627)
- [sotorasib co-treated with trametinib co-treated with NVP-BKM120] results in decreased expression of AFAP1-AS1 mRNA (PMID 36139627)
- [sotorasib co-treated with trametinib co-treated with NVP-BKM120] results in decreased expression of AFAP1L1 mRNA (PMID 36139627)
- [sotorasib co-treated with trametinib co-treated with NVP-BKM120] results in increased expression of AGR2 mRNA (PMID 36139627)
- [sotorasib co-treated with trametinib co-treated with NVP-BKM120] results in increased expression of AKAP5 mRNA (PMID 36139627)
- [sotorasib co-treated with trametinib co-treated with NVP-BKM120] results in decreased expression of AKNA mRNA (PMID 36139627)
- [sotorasib co-treated with trametinib co-treated with NVP-BKM120] results in decreased expression of AKT3 mRNA (PMID 36139627)
- [sotorasib co-treated with trametinib co-treated with NVP-BKM120] results in increased expression of ALDH1A2 mRNA (PMID 36139627)
- [sotorasib co-treated with trametinib co-treated with NVP-BKM120] results in decreased expression of ALDOC mRNA (PMID 36139627)
- [sotorasib co-treated with trametinib co-treated with NVP-BKM120] results in decreased expression of ALOXE3 mRNA (PMID 36139627)
- [sotorasib co-treated with trametinib co-treated with NVP-BKM120] results in increased expression of ALPG mRNA (PMID 36139627)
- [sotorasib co-treated with trametinib co-treated with NVP-BKM120] results in decreased expression of AMN1 mRNA (PMID 36139627)
- [sotorasib co-treated with trametinib co-treated with NVP-BKM120] results in decreased expression of AMPD3 mRNA (PMID 36139627)
- [sotorasib co-treated with trametinib co-treated with NVP-BKM120] results in decreased expression of ANG mRNA (PMID 36139627)
- [sotorasib co-treated with trametinib co-treated with NVP-BKM120] results in decreased expression of ANGPTL4 mRNA (PMID 36139627)
- [sotorasib co-treated with trametinib co-treated with NVP-BKM120] results in decreased expression of ANK3 mRNA (PMID 36139627)
- [sotorasib co-treated with trametinib co-treated with NVP-BKM120] results in increased expression of ANKEF1 mRNA (PMID 36139627)
- [sotorasib co-treated with trametinib co-treated with NVP-BKM120] results in increased expression of ANKRD2 mRNA (PMID 36139627)
- [sotorasib co-treated with trametinib co-treated with NVP-BKM120] results in decreased expression of ANKRD24 mRNA (PMID 36139627)
- [sotorasib co-treated with trametinib co-treated with NVP-BKM120] results in decreased expression of ANKRD37 mRNA (PMID 36139627)
- [sotorasib co-treated with trametinib co-treated with NVP-BKM120] results in increased expression of ANKRD65 mRNA (PMID 36139627)
- [sotorasib co-treated with trametinib co-treated with NVP-BKM120] results in decreased expression of ANO7 mRNA (PMID 36139627)
- [sotorasib co-treated with trametinib co-treated with NVP-BKM120] results in decreased expression of ANPEP mRNA (PMID 36139627)
- [sotorasib co-treated with trametinib co-treated with NVP-BKM120] results in increased expression of ANXA2R-AS1 mRNA (PMID 36139627)
- [sotorasib co-treated with trametinib co-treated with NVP-BKM120] results in decreased expression of AOC3 mRNA (PMID 36139627)
- [sotorasib co-treated with trametinib co-treated with NVP-BKM120] results in decreased expression of APLN mRNA (PMID 36139627)
- [sotorasib co-treated with trametinib co-treated with NVP-BKM120] results in increased expression of APOBR mRNA (PMID 36139627)
- [sotorasib co-treated with trametinib co-treated with NVP-BKM120] results in increased expression of APOL1 mRNA (PMID 36139627)
- [sotorasib co-treated with trametinib co-treated with NVP-BKM120] results in increased expression of APOL3 mRNA (PMID 36139627)
- [sotorasib co-treated with trametinib co-treated with NVP-BKM120] results in decreased expression of ARFGEF3 mRNA (PMID 36139627)
- [sotorasib co-treated with trametinib co-treated with NVP-BKM120] results in decreased expression of ARHGAP31 mRNA (PMID 36139627)
- [sotorasib co-treated with trametinib co-treated with NVP-BKM120] results in decreased expression of ARHGAP8 mRNA (PMID 36139627)
- [sotorasib co-treated with trametinib co-treated with NVP-BKM120] results in increased expression of ARHGEF17-AS1 mRNA (PMID 36139627)
- [sotorasib co-treated with trametinib co-treated with NVP-BKM120] results in increased expression of ARMH1 mRNA (PMID 36139627)
- [sotorasib co-treated with trametinib co-treated with NVP-BKM120] results in increased expression of ASAH1-AS1 mRNA (PMID 36139627)
- [sotorasib co-treated with trametinib co-treated with NVP-BKM120] results in decreased expression of ATAD3C mRNA (PMID 36139627)
- [sotorasib co-treated with trametinib co-treated with NVP-BKM120] results in decreased expression of ATG9B mRNA (PMID 36139627)
- [sotorasib co-treated with trametinib co-treated with NVP-BKM120] results in increased expression of ATP10D mRNA (PMID 36139627)
- [sotorasib co-treated with trametinib co-treated with NVP-BKM120] results in decreased expression of ATP13A3 mRNA (PMID 36139627)
- [sotorasib co-treated with trametinib co-treated with NVP-BKM120] results in decreased expression of ATP2A3 mRNA (PMID 36139627)
- [sotorasib co-treated with trametinib co-treated with NVP-BKM120] results in decreased expression of ATP6V0D2 mRNA (PMID 36139627)
- [sotorasib co-treated with trametinib co-treated with NVP-BKM120] results in increased expression of AVIL mRNA (PMID 36139627)
- [sotorasib co-treated with trametinib co-treated with NVP-BKM120] results in increased expression of B4GAT1-DT mRNA (PMID 36139627)
- [sotorasib co-treated with trametinib co-treated with NVP-BKM120] results in decreased expression of BACH2 mRNA (PMID 36139627)
- [sotorasib co-treated with trametinib co-treated with NVP-BKM120] results in increased expression of BAMBI mRNA (PMID 36139627)
- [sotorasib co-treated with trametinib co-treated with NVP-BKM120] results in decreased expression of BARX2 mRNA (PMID 36139627)
- [sotorasib co-treated with trametinib co-treated with NVP-BKM120] results in decreased expression of BATF3 mRNA (PMID 36139627)
- [sotorasib co-treated with trametinib co-treated with NVP-BKM120] results in increased expression of BCL2L14 mRNA (PMID 36139627)
- [sotorasib co-treated with trametinib co-treated with NVP-BKM120] results in decreased expression of BCO2 mRNA (PMID 36139627)
- [sotorasib co-treated with trametinib co-treated with NVP-BKM120] results in decreased expression of BEX2 mRNA (PMID 36139627)
- [sotorasib co-treated with trametinib co-treated with NVP-BKM120] results in increased expression of BICDL2 mRNA (PMID 36139627)
- [sotorasib co-treated with trametinib co-treated with NVP-BKM120] results in decreased expression of BIN2 mRNA (PMID 36139627)
- [sotorasib co-treated with trametinib co-treated with NVP-BKM120] results in decreased expression of BLACAT1 mRNA (PMID 36139627)
- [sotorasib co-treated with trametinib co-treated with NVP-BKM120] results in increased expression of BLNK mRNA (PMID 36139627)
- [sotorasib co-treated with trametinib co-treated with NVP-BKM120] results in decreased expression of BMP6 mRNA (PMID 36139627)
- [sotorasib co-treated with trametinib co-treated with NVP-BKM120] results in decreased expression of BMS1P10 mRNA (PMID 36139627)
- [sotorasib co-treated with trametinib co-treated with NVP-BKM120] results in increased expression of BORCS8 mRNA (PMID 36139627)
- [sotorasib co-treated with trametinib co-treated with NVP-BKM120] results in increased expression of BTC mRNA (PMID 36139627)
- [sotorasib co-treated with trametinib co-treated with NVP-BKM120] results in increased expression of BTG2 mRNA (PMID 36139627)
- [sotorasib co-treated with trametinib co-treated with NVP-BKM120] results in decreased expression of C1ORF116 mRNA (PMID 36139627)
- [sotorasib co-treated with trametinib co-treated with NVP-BKM120] results in increased expression of C1R mRNA (PMID 36139627)
- [sotorasib co-treated with trametinib co-treated with NVP-BKM120] results in increased expression of C1S mRNA (PMID 36139627)
- [sotorasib co-treated with trametinib co-treated with NVP-BKM120] results in increased expression of C6ORF118 mRNA (PMID 36139627)
- [sotorasib co-treated with trametinib co-treated with NVP-BKM120] results in increased expression of C7 mRNA (PMID 36139627)
- [sotorasib co-treated with trametinib co-treated with NVP-BKM120] results in decreased expression of C7ORF57 mRNA (PMID 36139627)
- [sotorasib co-treated with trametinib co-treated with NVP-BKM120] results in decreased expression of CA9 mRNA (PMID 36139627)
- [sotorasib co-treated with trametinib co-treated with NVP-BKM120] results in increased expression of CACNA1D mRNA (PMID 36139627)
- [sotorasib co-treated with trametinib co-treated with NVP-BKM120] results in decreased expression of CACNA1F mRNA (PMID 36139627)
- [sotorasib co-treated with trametinib co-treated with NVP-BKM120] results in decreased expression of CACNB4 mRNA (PMID 36139627)
- [sotorasib co-treated with trametinib co-treated with NVP-BKM120] results in decreased expression of CALB2 mRNA (PMID 36139627)
- [sotorasib co-treated with trametinib co-treated with NVP-BKM120] results in decreased expression of CAPN12 mRNA (PMID 36139627)
- [sotorasib co-treated with trametinib co-treated with NVP-BKM120] results in increased expression of CAPN8 mRNA (PMID 36139627)
- [sotorasib co-treated with trametinib co-treated with NVP-BKM120] results in increased expression of CARD17P mRNA (PMID 36139627)
- [sotorasib co-treated with trametinib co-treated with NVP-BKM120] results in increased expression of CASP1 mRNA (PMID 36139627)
- [sotorasib co-treated with trametinib co-treated with NVP-BKM120] results in increased expression of CASTOR3P mRNA (PMID 36139627)
- [sotorasib co-treated with trametinib co-treated with NVP-BKM120] results in increased expression of CATSPERE mRNA (PMID 36139627)
- [sotorasib co-treated with trametinib co-treated with NVP-BKM120] results in decreased expression of CCDC110 mRNA (PMID 36139627)
- [sotorasib co-treated with trametinib co-treated with NVP-BKM120] results in decreased expression of CCDC144BP mRNA (PMID 36139627)
- [sotorasib co-treated with trametinib co-treated with NVP-BKM120] results in increased expression of CCDC87 mRNA (PMID 36139627)
- [sotorasib co-treated with trametinib co-treated with NVP-BKM120] results in increased expression of CCDC89 mRNA (PMID 36139627)
- [sotorasib co-treated with trametinib co-treated with NVP-BKM120] results in increased expression of CCDST mRNA (PMID 36139627)
- [sotorasib co-treated with trametinib co-treated with NVP-BKM120] results in decreased expression of CCL22 mRNA (PMID 36139627)
- [sotorasib co-treated with trametinib co-treated with NVP-BKM120] results in increased expression of CCM2L mRNA (PMID 36139627)
- [sotorasib co-treated with trametinib co-treated with NVP-BKM120] results in increased expression of CCNE2 mRNA (PMID 36139627)
- [sotorasib co-treated with trametinib co-treated with NVP-BKM120] results in decreased expression of CCR1 mRNA (PMID 36139627)
- [sotorasib co-treated with trametinib co-treated with NVP-BKM120] results in decreased expression of CD22 mRNA (PMID 36139627)
- [sotorasib co-treated with trametinib co-treated with NVP-BKM120] results in decreased expression of CD274 mRNA (PMID 36139627)
- [sotorasib co-treated with trametinib co-treated with NVP-BKM120] results in decreased expression of CD72 mRNA (PMID 36139627)
- [sotorasib co-treated with trametinib co-treated with NVP-BKM120] results in increased expression of CD74 mRNA (PMID 36139627)
- [sotorasib co-treated with trametinib co-treated with NVP-BKM120] results in increased expression of CD82 mRNA (PMID 36139627)
- [sotorasib co-treated with trametinib co-treated with NVP-BKM120] results in decreased expression of CDCP1 mRNA (PMID 36139627)
- [sotorasib co-treated with trametinib co-treated with NVP-BKM120] results in decreased expression of CDH15 mRNA (PMID 36139627)
- [sotorasib co-treated with trametinib co-treated with NVP-BKM120] results in decreased expression of CDH3 mRNA (PMID 36139627)
- [sotorasib co-treated with trametinib co-treated with NVP-BKM120] results in increased expression of CDKN1A mRNA (PMID 36139627)
- [sotorasib co-treated with trametinib co-treated with NVP-BKM120] results in decreased expression of CDKN1C mRNA (PMID 36139627)
- [sotorasib co-treated with trametinib co-treated with NVP-BKM120] results in increased expression of CENPS mRNA (PMID 36139627)
- [sotorasib co-treated with trametinib co-treated with NVP-BKM120] results in increased expression of CFAP184 mRNA (PMID 36139627)
- [sotorasib co-treated with trametinib co-treated with NVP-BKM120] results in decreased expression of CFAP45 mRNA (PMID 36139627)
- [sotorasib co-treated with trametinib co-treated with NVP-BKM120] results in decreased expression of CFAP92 mRNA (PMID 36139627)
- [sotorasib co-treated with trametinib co-treated with NVP-BKM120] results in decreased expression of CFAP96 mRNA (PMID 36139627)
- [sotorasib co-treated with trametinib co-treated with NVP-BKM120] results in increased expression of CFH mRNA (PMID 36139627)
- [sotorasib co-treated with trametinib co-treated with NVP-BKM120] results in decreased expression of CHD7 mRNA (PMID 36139627)
- [sotorasib co-treated with trametinib co-treated with NVP-BKM120] results in increased expression of CHD9NB mRNA (PMID 36139627)
- [sotorasib co-treated with trametinib co-treated with NVP-BKM120] results in increased expression of CHGB mRNA (PMID 36139627)
- [sotorasib co-treated with trametinib co-treated with NVP-BKM120] results in decreased expression of CHRM4 mRNA (PMID 36139627)
- [sotorasib co-treated with trametinib co-treated with NVP-BKM120] results in increased expression of CHRNA10 mRNA (PMID 36139627)
- [sotorasib co-treated with trametinib co-treated with NVP-BKM120] results in decreased expression of CIART mRNA (PMID 36139627)
- [sotorasib co-treated with trametinib co-treated with NVP-BKM120] results in increased expression of CIMIP2A mRNA (PMID 36139627)
- [sotorasib co-treated with trametinib co-treated with NVP-BKM120] results in decreased expression of CLDN9 mRNA (PMID 36139627)
- [sotorasib co-treated with trametinib co-treated with NVP-BKM120] results in decreased expression of CLEC2B mRNA (PMID 36139627)
- [sotorasib co-treated with trametinib co-treated with NVP-BKM120] results in increased expression of CNIH2 mRNA (PMID 36139627)
- [sotorasib co-treated with trametinib co-treated with NVP-BKM120] results in decreased expression of COL13A1 mRNA (PMID 36139627)
- [sotorasib co-treated with trametinib co-treated with NVP-BKM120] results in increased expression of COL1A2 mRNA (PMID 36139627)
- [sotorasib co-treated with trametinib co-treated with NVP-BKM120] results in increased expression of COL5A3 mRNA (PMID 36139627)
- [sotorasib co-treated with trametinib co-treated with NVP-BKM120] results in decreased expression of COL6A3 mRNA (PMID 36139627)
- [sotorasib co-treated with trametinib co-treated with NVP-BKM120] results in increased expression of COL9A2 mRNA (PMID 36139627)
- [sotorasib co-treated with trametinib co-treated with NVP-BKM120] results in increased expression of COLQ mRNA (PMID 36139627)
- [sotorasib co-treated with trametinib co-treated with NVP-BKM120] results in increased expression of COXFA4L3 mRNA (PMID 36139627)
- [sotorasib co-treated with trametinib co-treated with NVP-BKM120] results in increased expression of CPE mRNA (PMID 36139627)
- [sotorasib co-treated with trametinib co-treated with NVP-BKM120] results in increased expression of CRACR2B mRNA (PMID 36139627)
- [sotorasib co-treated with trametinib co-treated with NVP-BKM120] results in decreased expression of CREB3L1 mRNA (PMID 36139627)
- [sotorasib co-treated with trametinib co-treated with NVP-BKM120] results in decreased expression of CREB3L3 mRNA (PMID 36139627)
- [sotorasib co-treated with trametinib co-treated with NVP-BKM120] results in decreased expression of CREG2 mRNA (PMID 36139627)
- [sotorasib co-treated with trametinib co-treated with NVP-BKM120] results in decreased expression of CRYBG1 mRNA (PMID 36139627)
- [sotorasib co-treated with trametinib co-treated with NVP-BKM120] results in decreased expression of CRYM mRNA (PMID 36139627)
- [sotorasib co-treated with trametinib co-treated with NVP-BKM120] results in increased expression of CSAD mRNA (PMID 36139627)
- [sotorasib co-treated with trametinib co-treated with NVP-BKM120] results in decreased expression of CSF3 mRNA (PMID 36139627)
- [sotorasib co-treated with trametinib co-treated with NVP-BKM120] results in decreased expression of CTSC mRNA (PMID 36139627)
- [sotorasib co-treated with trametinib co-treated with NVP-BKM120] results in decreased expression of CTSL mRNA (PMID 36139627)
- [sotorasib co-treated with trametinib co-treated with NVP-BKM120] results in increased expression of CTSO mRNA (PMID 36139627)
- [sotorasib co-treated with trametinib co-treated with NVP-BKM120] results in increased expression of CX3CL1 mRNA (PMID 36139627)
- [sotorasib co-treated with trametinib co-treated with NVP-BKM120] results in increased expression of CXCL5 mRNA (PMID 36139627)
- [sotorasib co-treated with trametinib co-treated with NVP-BKM120] results in decreased expression of CXCL8 mRNA (PMID 36139627)
- [sotorasib co-treated with trametinib co-treated with NVP-BKM120] results in increased expression of CYP26B1 mRNA (PMID 36139627)
- [sotorasib co-treated with trametinib co-treated with NVP-BKM120] results in increased expression of CYP2B7P mRNA (PMID 36139627)
- [sotorasib co-treated with trametinib co-treated with NVP-BKM120] results in decreased expression of CYP2T1P mRNA (PMID 36139627)
- [sotorasib co-treated with trametinib co-treated with NVP-BKM120] results in decreased expression of DDIT4L mRNA (PMID 36139627)
- [sotorasib co-treated with trametinib co-treated with NVP-BKM120] results in decreased expression of DDX59-AS1 mRNA (PMID 36139627)
- [sotorasib co-treated with trametinib co-treated with NVP-BKM120] results in increased expression of DDX60 mRNA (PMID 36139627)
- [sotorasib co-treated with trametinib co-treated with NVP-BKM120] results in decreased expression of DENND3 mRNA (PMID 36139627)
- [sotorasib co-treated with trametinib co-treated with NVP-BKM120] results in decreased expression of DEPP1 mRNA (PMID 36139627)
- [sotorasib co-treated with trametinib co-treated with NVP-BKM120] results in decreased expression of DEPTOR mRNA (PMID 36139627)
- [sotorasib co-treated with trametinib co-treated with NVP-BKM120] results in increased expression of DHRS2 mRNA (PMID 36139627)
- [sotorasib co-treated with trametinib co-treated with NVP-BKM120] results in increased expression of DIO2 mRNA (PMID 36139627)
- [sotorasib co-treated with trametinib co-treated with NVP-BKM120] results in decreased expression of DKK3 mRNA (PMID 36139627)
- [sotorasib co-treated with trametinib co-treated with NVP-BKM120] results in decreased expression of DLC1 mRNA (PMID 36139627)
- [sotorasib co-treated with trametinib co-treated with NVP-BKM120] results in increased expression of DLEU2 mRNA (PMID 36139627)
- [sotorasib co-treated with trametinib co-treated with NVP-BKM120] results in decreased expression of DMKN mRNA (PMID 36139627)
- [sotorasib co-treated with trametinib co-treated with NVP-BKM120] results in increased expression of DNAAF8 mRNA (PMID 36139627)
- [sotorasib co-treated with trametinib co-treated with NVP-BKM120] results in decreased expression of DNAH11 mRNA (PMID 36139627)
- [sotorasib co-treated with trametinib co-treated with NVP-BKM120] results in decreased expression of DOC2B mRNA (PMID 36139627)
- [sotorasib co-treated with trametinib co-treated with NVP-BKM120] results in decreased expression of DOK3 mRNA (PMID 36139627)
- [sotorasib co-treated with trametinib co-treated with NVP-BKM120] results in increased expression of DRC3 mRNA (PMID 36139627)
- [sotorasib co-treated with trametinib co-treated with NVP-BKM120] results in increased expression of DUOX1 mRNA (PMID 36139627)
- [sotorasib co-treated with trametinib co-treated with NVP-BKM120] results in decreased expression of DUOX2 mRNA (PMID 36139627)
- [sotorasib co-treated with trametinib co-treated with NVP-BKM120] results in decreased expression of DUOXA1 mRNA (PMID 36139627)
- [sotorasib co-treated with trametinib co-treated with NVP-BKM120] results in decreased expression of DUSP4 mRNA (PMID 36139627)
- [sotorasib co-treated with trametinib co-treated with NVP-BKM120] results in decreased expression of DUSP5 mRNA (PMID 36139627)
- [sotorasib co-treated with trametinib co-treated with NVP-BKM120] results in decreased expression of DUSP6 mRNA (PMID 36139627)
- [sotorasib co-treated with trametinib co-treated with NVP-BKM120] results in increased expression of DYNC1LI2-DT mRNA (PMID 36139627)
- [sotorasib co-treated with trametinib co-treated with NVP-BKM120] results in increased expression of E2F2 mRNA (PMID 36139627)
- [sotorasib co-treated with trametinib co-treated with NVP-BKM120] results in increased expression of E2F7 mRNA (PMID 36139627)
- [sotorasib co-treated with trametinib co-treated with NVP-BKM120] results in decreased expression of ECE1-AS1 mRNA (PMID 36139627)
- [sotorasib co-treated with trametinib co-treated with NVP-BKM120] results in decreased expression of EFEMP2 mRNA (PMID 36139627)
